# Itga4+Itgb7
Organism: Mus musculus

Ligands in cell-cell communication lists:
- Fn1 (Fibronectin): listed by Baccin 2020, CellChatDB v2, LIANA mouse consensus; FN1 signalling; ecm-receptor; KEGG: mmu04512; ecm ligand; curators' verdict: correct; PMID 16988024
- L1cam (Neural cell adhesion molecule L1): listed by CellChatDB v2, LIANA mouse consensus; L1CAM signalling; cell-cell contact; PMID 8557754
- Madcam1 (Mucosal addressin cell adhesion molecule 1): listed by Baccin 2020, CellChatDB v2; MADCAM signalling; cell-cell contact; KEGG: mmu04514; membrane ligand; curators' verdict: correct; PMID 7517418, 16988024
- Vcam1 (Vascular cell adhesion protein 1): listed by Baccin 2020, LIANA mouse consensus; membrane ligand; curators' verdict: correct; PMID 16988024
- Spp1 (Osteopontin): listed by Baccin 2020; ecm ligand; curators' verdict: correct; PMID 16988024